Reaction catalysed:
- 3,4-dihydroxy-9,10-secoandrosta-1,3,5(10)-triene-9,17-dione + O2 = (1E,2Z)-3-hydroxy-5,9,17-trioxo-4,5:9,10-disecoandrosta-1(10),2-dien-4-oate + H(+)
Rhea reactions: 3,4-dihydroxy-9,10-secoandrosta-1,3,5(10)-triene-9,17-dione + O2 = (1E,2Z)-3-hydroxy-5,9,17-trioxo-4,5:9,10-disecoandrosta-1(10),2-dien-4-oate + H(+) (RHEA:21352)
Cofactors recorded on its proteins: Fe(2+) (3)
Pathways recorded on its proteins:
- Steroid metabolism; cholesterol metabolism (3)

Swiss-Prot proteins (3 in 3 organisms):
- Mycobacterium tuberculosis (strain ATCC 25618 / H37Rv): hsaC (P9WNW7)
- Mycobacterium tuberculosis (strain CDC 1551 / Oshkosh): hsaC (P9WNW6)
- Rhodococcus jostii (strain RHA1): hsaC (Q9KWQ5)

This is EC 1.13.11.25, 3,4-dihydroxy-9,10-secoandrosta-1,3,5(10)-triene-9,17-dione 4,5-dioxygenase.
Other names: 3-alkylcatechol 2,3-dioxygenase; steroid 4,5-dioxygenase
Class: Oxidoreductases (EC 1.-.-.-) > Acting on single donors with incorporation of molecular oxygen (oxygenases). The oxygen incorporated need not be derived from O2 (EC 1.13.-.-) > With incorporation of two atoms of oxygen (EC 1.13.11.-)
Comments:
- Also acts on 3-isopropylcatechol and 3-tert-butyl-5-methylcatechol.
